Cytochrome-c-arginines (cpd26779) in ModelSEED biochemistry

formula C6H14N4OR2, charge 2; SMILES *[NH2+][C@@H](CCC[NH+]=C(N)N)C(*)=O

Synonyms: 50S-Ribosomal-subunit-protein-L16-Arg; ArgH(+); Dinitrogen-reductase-L-arginine; L-arginine residue; L-argininium residue; [cytochrome c]-L-arginine; a [50S ribosomal subunit protein L16]-L-arginine81; a [dinitrogen reductase]-L-arginine

MetaCyc 50S-Ribosomal-subunit-protein-L16-Arg, Cytochrome-c-arginines, Dinitrogen-reductase-L-arginine; ChEBI 29965

Formed in:
- H2O + ADP-D-ribosyl-nitrogen-reductases <=> ADPribose + Cytochrome-c-arginines (rxn43540, EC 3.2.2.24)
Consumed in:
- S-Adenosyl-L-methionine + Cytochrome-c-arginines <=> S-Adenosyl-homocysteine + H+ + Cytochrome-c-N-O-methyl-arginines (rxn17407, EC 2.1.1.124)
- NAD + Cytochrome-c-arginines <=> H+ + Nicotinamide + ADP-D-ribosyl-nitrogen-reductases (rxn42259, EC 2.4.2.37)
- O2 + 2-Oxoglutarate + Cytochrome-c-arginines <=> CO2 + Succinate + 50S-Ribo-protein-L16-Hydroxylarginine (rxn45593, EC 1.14.11.47)
- dTDP-rhamnose + Cytochrome-c-arginines <=> H+ + dTDP + an [elongation factor P]-N-(beta-L-rhamnosyl)-L-arginine (rxn58449)
- 2 S-Adenosyl-L-methionine + Cytochrome-c-arginines + Donor-H2 <=> S-Adenosyl-homocysteine + L-Methionine + 2 H+ + 5'-Deoxyadenosine + Acceptor + a [methyl coenzyme-M reductase]-(5S)-C-methyl-L-arginine (rxn59194)